ITLN1: innate immunity interactions
Curated in InnateDB. Organism: Homo sapiens.

Complex of 103 interactors (physical association). anti bait coimmunoprecipitation, peripheral blood, PMID 22278372